Schema outlining the signaling mechanisms reported to be involved in GLP-1R-induced differentiation/neogenesis of pancreatic precursor cells, proliferation and in the prevention of apoptosis
Mechanisms of Action of GLP-1 in the Pancreas. Máire E. Doyle, et al. Pharmacol Ther. ;113(3):546-593. PMC1934514, F4

Schema outlining the signaling mechanisms reported to be involved in GLP-1R-induced differentiation/neogenesis of pancreatic precursor cells, proliferation and in the prevention of apoptosis. Dashed lines indicate mechanisms that are either not fully delineated or in the case of the cAMP activation of the MEK pathway are complex and are shown completely in . The mechanism shown for involvement of BMP and TGFβ signaling pathways in differentiation is after Gittes and co-workers (; ). PKB is shown as inhibiting FoxO1 (by phosphorylation). When FoxO1 is in its active and unphosphorylated state it inhibits the transcription of PDX-1 and its translocation to the nucleus ().

Text mining of the figure suggests these Homo sapiens genes: BMP2, BTC, EGFR, PI3, IRS2, MTOR
